Category: Adaptor complexes small subunit
Organism: Homo sapiens
Source: UniProt family, family

Members (9):
AP1S1, AP1S2, AP1S3, AP2S1, AP3S1, AP3S2, AP4S1, COPZ1, COPZ2